Compound: (-)-beta-Phellandrene
KEGG compound C11392

Properties
* Formula: C10H16
* Exact mass: 136.1252
* Mol weight: 136.23

Classification
* Lipids > PR  Prenol lipids > PR01 Isoprenoids > PR0102 C10 isoprenoids (monoterpenes) > PR010209 Menthane monoterpenoids
* Phytochemical compounds > Terpenoids > Monoterpenoids (C10) > Cyclic monoterpenes

Cross-references
* CAS: 6153-17-9
* PubChem: 13566
* ChEBI: 129
* KNApSAcK: C00010873
* J-GLOBAL: J85.998B
